Dld, dihydrolipoamide dehydrogenase (Rattus norvegicus)
=======================================================

Lipid-related gene in the LIPID MAPS Proteome Database (LMP013168). Gene ID 298942. UniProt Q6P6R2.

Alternate names: dihydrolipoyl dehydrogenase, mitochondrial; dihydrolipoamide dehydrogenase (E3 component of pyruvate dehydrogenase complex, 2-oxo-glutarate complex, branched chain keto acid dehydrogenase complex);
Map Location: 6q16
EC Number: 1.8.1.4
Summary: This gene encodes a member of the class-I pyridine nucleotide-disulfide oxidoreductase family. A similar protein in human, mouse, and pig has been identified as a moonlighting protein based on its ability to perform mechanistically distinct functions. In homodimeric form, the protein functions as a dehydrogenase and is found in several multi-enzyme complexes that regulate energy metabolism. However, as a monomer, the protein can function as a protease. [provided by RefSeq, Jan 2014]
Catalytic Activity: Protein N(6)-(dihydrolipoyl)lysine + NAD(+) = protein N(6)-(lipoyl)lysine + NADH.
Cofactor: Name=FAD; Xref=ChEBI:CHEBI:57692; Evidence= ; Note=Binds 1 FAD per subunit. ;
Function: Lipoamide dehydrogenase is a component of the glycine cleavage system as well as of the alpha-ketoacid dehydrogenase complexes. Involved in the hyperactivation of spermatazoa during capacitation and in the spermatazoal acrosome reaction (By similarity)
Ptm: Tyrosine phosphorylated
Similarity: Belongs to the class-I pyridine nucleotide-disulfide oxidoreductase family
Subcellular Location: Mitochondrion matrix .
Subunit: Homodimer. Eukaryotic pyruvate dehydrogenase complexes are organized about a core consisting of the oligomeric dihydrolipoamide acetyl-transferase, around which are arranged multiple copies of pyruvate dehydrogenase, dihydrolipoamide dehydrogenase and protein X bound by non-covalent bonds (By similarity)
KEGG pathways: Carbon metabolism; Citrate cycle, second carbon oxidation, 2-oxoglutarate => oxaloacetate; Citrate cycle (TCA cycle); Citrate cycle (TCA cycle, Krebs cycle); Glycine, serine and threonine metabolism; Glycolysis / Gluconeogenesis; Leucine degradation, leucine => acetoacetate + acetyl-CoA; Metabolic pathways; Pyruvate metabolism; Pyruvate oxidation, pyruvate => acetyl-CoA; Valine, leucine and isoleucine degradation
Reactome pathways: Branched-chain amino acid catabolism; Citric acid cycle (TCA cycle); Lysine catabolism; Metabolism; Metabolism of amino acids and derivatives; Pyruvate metabolism; Pyruvate metabolism and Citric Acid (TCA) cycle; Regulation of pyruvate dehydrogenase (PDH) complex; The citric acid (TCA) cycle and respiratory electron transport
GO function: dihydrolipoyl dehydrogenase activity (IDA); flavin adenine dinucleotide binding (IDA); lipoamide binding (IDA); NAD binding (IDA)
GO process: 2-oxoglutarate metabolic process (IDA); acetyl-CoA biosynthetic process from pyruvate (IDA); aging (IEP); cell redox homeostasis (IEA); dihydrolipoamide metabolic process (IDA); lipoate metabolic process (IDA)
GO component: mitochondrion (IDA); oxoglutarate dehydrogenase complex (IDA); pyruvate dehydrogenase complex (IDA)
Domains: Dihydrolipoamide dehydrogenase; FAD-dependent pyridine nucleotide-disulphide oxidoreductase; FAD/NAD-linked reductase, dimerisation domain; Pyridine nucleotide-disulphide oxidoreductase, FAD/NAD(P)-binding domain; Pyridine nucleotide-disulphide oxidoreductase, NAD-binding domain; Pyridine nucleotide-disulphide oxidoreductase, class I, active site; Pyridine nucleotide-disulphide oxidoreductase, dimerisation domain